Reaction: UDP-L-rhamnose + Hesperetin 7-O-beta-D-glucoside <-> UDP + Neohesperidin (SABIO-RK)

Citrus maxima: flavanone 7-O-glucoside 2''-O-beta-L-rhamnosyltransferase (EC 2.4.1.236), C12RT1 (Q8GVE3). Source: UDP-rhamnose:flavanone-7-O-glucoside-2''-O-rhamnosyltransferase. Purification and characterization of an enzyme catalyzing the production of bitter compounds in citrus (PMID 1939145).
  Hesperetin 7-O-beta-D-glucoside + UDP-L-rhamnose => Neohesperidin + UDP; tissue leaf; rate law Michaelis-Menten; pH 7.5, 37 °C; concentration(UDP-L-rhamnose) 0 to 1e-06 M, Km(UDP-L-rhamnose) 1.1e-06 M, concentration(Hesperetin 7-O-beta-D-glucoside) 0.0001 M
  Hesperetin 7-O-beta-D-glucoside + UDP-L-rhamnose => Neohesperidin + UDP; tissue leaf; rate law Michaelis-Menten; pH 7.5, 37 °C; concentration(Hesperetin 7-O-beta-D-glucoside) 0 to 0.0001 M, concentration(UDP-L-rhamnose) 1e-07 M, Km(Hesperetin 7-O-beta-D-glucoside) 4.15e-05 M